Candidate Homo sapiens genes, from OCR of the figure and alias matching: PLG, IFNG, TLR4, LZTR1, FAS, TLR3, TLR7, CASP1, RNASEL, RNASE1, FADD, BID, TRIM25, SOCS3, BAX, NLRX1, TRAF3, CASP9, IRF3, IRF7, IL1B, IL18, CCND3, CASP3, NUP98, CDK6, CDK4, IL6, ADAR, PML, NXF1
Candidate Mus musculus genes, from OCR of the figure and alias matching: Plg, Ifng, Fasl, Tlr4, Fas, Tlr3, Tlr7, Tyk2, Jak1, Jak2, Casp1, Rnasel, Rnase1, Fadd, Bid, Trim25, tu, Socs3, Bax, Nlrx1, Traf3, Stat1, Stat2, Tbk1, Casp9, Irf3, Irf7, Il1b, Il18, Ccnd3, Casp3, Nup98, Cdk6, Cdk4, Il6, Ifna, Adar, Pml, Nxf1, Rel

Caption: The Influenza Disease Pathway (adapted from Kyoto Encyclopedia of Genes and Genomes [KEGG]). 99 of the 105 essential genes of influenza pathogenesis were successfully assembled and annotated in our de novo transcriptome of S. fulviventer and S. hispidus. Created with BioRender.
Paper: Species-specific transcriptomic changes upon respiratory syncytial virus infection in cotton rats. Britton A. Strickland, et al. Sci Rep. 2022;12:16579. PMC9531660, F3
Pathway figure: Species-specific transcriptomic changes upon respiratory syncytial virus infection in cotton rats
